Valine, leucine and isoleucine degradation (KEGG pathway; reactions matched in BKMS-react)

1. ATP + propanoyl-CoA + HCO3- + H+ = ADP + phosphate + (S)-methylmalonyl-CoA
   enzyme: acetyl-CoA carboxylase (EC 6.4.1.2) [Homo sapiens ACACA, ACACB; Mus musculus Acaca, Acacb; Saccharomyces cerevisiae S288C ACC1, HFA1; Arabidopsis thaliana ACC1, ACC2]; propionyl-CoA carboxylase (EC 6.4.1.3) [Homo sapiens PCCA, PCCB; Mus musculus Pcca, Pccb; Bacillus subtilis subsp. subtilis str. 168 yqjD]
   note: possibly two-step reaction (similar to R00742 or R04385+R04386); natural substrates
   ids: KEGG R01859; MetaCyc PROPIONYL-COA-CARBOXY-RXN; SABIO-RK 1929; BRENDA BR155
2. ATP + 3-methylcrotonoyl-CoA + HCO3- + H+ = ADP + phosphate + 3-methylglutaconyl-CoA
   enzyme: methylcrotonoyl-CoA carboxylase (EC 6.4.1.4) [Homo sapiens MCCC1, MCCC2; Mus musculus Mccc1, Mccc2; Arabidopsis thaliana MCCA, MCCB]; geranoyl-CoA carboxylase (EC 6.4.1.5)
   note: natural substrates
   ids: KEGG R04138; MetaCyc METHYLCROTONYL-COA-CARBOXYLASE-RXN; SABIO-RK 3859; BRENDA BR156
3. (2S,3S)-3-hydroxy-2-methylbutanoyl-CoA + NAD+ = 2-methylacetoacetyl-CoA + NADH + H+
   enzyme: 3-hydroxy-2-methylbutyryl-CoA dehydrogenase (EC 1.1.1.178) [Homo sapiens HSD17B10; Mus musculus Hsd17b10]; 3-hydroxyacyl-CoA dehydrogenase (EC 1.1.1.35) [Homo sapiens EHHADH, HSD17B10, HADH; Mus musculus Ehhadh, Hsd17b10, Hadh; Escherichia coli K-12 fadB, fadJ; Arabidopsis thaliana AIM1, MFP2; Bacillus subtilis subsp. subtilis str. 168 fadN]
   note: natural substrates
   ids: KEGG R04203; MetaCyc 1.1.1.178-RXN; SABIO-RK 3919; BRENDA BR29237,BS187429
4. L-leucine + H2O + NAD+ = 4-methyl-2-oxopentanoate + NH3 + NADH + H+
   enzyme: alanine dehydrogenase (EC 1.4.1.1) [Bacillus subtilis subsp. subtilis str. 168 ald]; phenylalanine dehydrogenase (EC 1.4.1.20); valine dehydrogenase (NAD+) (EC 1.4.1.23); valine dehydrogenase (NADP+) (EC 1.4.1.8); leucine dehydrogenase (EC 1.4.1.9) [Bacillus subtilis subsp. subtilis str. 168 yqiT]
   note: natural substrates
   ids: KEGG R01088; MetaCyc LEUCINE-DEHYDROGENASE-RXN; SABIO-RK 1350; BRENDA BR33798
5. L-leucine + 2-oxoglutarate = 4-methyl-2-oxopentanoate + L-glutamate
   enzyme: aspartate transaminase (EC 2.6.1.1) [Homo sapiens GOT1L1, GOT1, GOT2; Mus musculus Got1l1, Got1, Got2; Saccharomyces cerevisiae S288C AAT2, AAT1; Escherichia coli K-12 aspC; Arabidopsis thaliana ASP1, ASP2, ASP3, ASP4, ASP5, PAT; Bacillus subtilis subsp. subtilis str. 168 aspB, yhdR]; alanine transaminase (EC 2.6.1.2) [Homo sapiens GPT, GPT2; Mus musculus Gpt, Gpt2; Saccharomyces cerevisiae S288C ALT1; Escherichia coli K-12 alaA, alaC; Arabidopsis thaliana ALAAT1, ALAAT2, GGAT1, GGAT2]; 2-aminoadipate transaminase (EC 2.6.1.39) [Homo sapiens AADAT; Mus musculus Aadat; Saccharomyces cerevisiae S288C ARO8]; branched-chain-amino-acid transaminase (EC 2.6.1.42) [Homo sapiens BCAT1, BCAT2; Mus musculus Bcat1, Bcat2; Saccharomyces cerevisiae S288C BAT1, BAT2; Escherichia coli K-12 ilvE; Arabidopsis thaliana BCAT1, BCAT2, BCAT3, BCAT5, BCAT6; Bacillus subtilis subsp. subtilis str. 168 ilvE, ilvK]; tyrosine transaminase (EC 2.6.1.5) [Homo sapiens TAT; Mus musculus Tat; Arabidopsis thaliana ISS1, TAT]; aromatic-amino-acid transaminase (EC 2.6.1.57) [Saccharomyces cerevisiae S288C ARO8, ARO9; Escherichia coli K-12 tyrB]; leucine transaminase (EC 2.6.1.6); 2-aminohexanoate transaminase (EC 2.6.1.67); methionine transaminase (EC 2.6.1.88) [Escherichia coli K-12 ybdL; Arabidopsis thaliana BCAT3, BCAT4, ISS1]; histidinol-phosphate transaminase (EC 2.6.1.9) [Saccharomyces cerevisiae S288C HIS5; Escherichia coli K-12 hisC; Arabidopsis thaliana HISN6A, HISN6B; Bacillus subtilis subsp. subtilis str. 168 hisC]
   note: natural substrates
   ids: KEGG R01090; MetaCyc BRANCHED-CHAINAMINOTRANSFERLEU-RXN; SABIO-RK 1352; BRENDA BR47691
6. L-isoleucine + 2-oxoglutarate = 3-methyl-2-oxopentanoate + L-glutamate
   enzyme: branched-chain-amino-acid transaminase (EC 2.6.1.42) [Homo sapiens BCAT1, BCAT2; Mus musculus Bcat1, Bcat2; Saccharomyces cerevisiae S288C BAT1, BAT2; Escherichia coli K-12 ilvE; Arabidopsis thaliana BCAT1, BCAT2, BCAT3, BCAT5, BCAT6; Bacillus subtilis subsp. subtilis str. 168 ilvE, ilvK]; 2-aminohexanoate transaminase (EC 2.6.1.67); (R)-amine:2-oxo acid transaminase (EC 2.6.1.B21)
   note: Also acts on L-leucine and L-valine.; natural substrates
   ids: KEGG R02199; MetaCyc BRANCHED-CHAINAMINOTRANSFERILEU-RXN; SABIO-RK 2171,9086; BRENDA BS356522,BS452227
7. L-valine + 2-oxoglutarate = 3-methyl-2-oxobutanoate + L-glutamate
   enzyme: 2-aminoadipate transaminase (EC 2.6.1.39) [Homo sapiens AADAT; Mus musculus Aadat; Saccharomyces cerevisiae S288C ARO8]; branched-chain-amino-acid transaminase (EC 2.6.1.42) [Homo sapiens BCAT1, BCAT2; Mus musculus Bcat1, Bcat2; Saccharomyces cerevisiae S288C BAT1, BAT2; Escherichia coli K-12 ilvE; Arabidopsis thaliana BCAT1, BCAT2, BCAT3, BCAT5, BCAT6; Bacillus subtilis subsp. subtilis str. 168 ilvE, ilvK]; leucine transaminase (EC 2.6.1.6); valine-pyruvate transaminase (EC 2.6.1.66) [Escherichia coli K-12 avtA]; (R)-amine:2-oxo acid transaminase (EC 2.6.1.B21)
   note: Also acts on L-isoleucine and L-leucine.; natural substrates
   ids: KEGG R01214; MetaCyc BRANCHED-CHAINAMINOTRANSFERVAL-RXN; SABIO-RK 1446; BRENDA BS356553
8. L-3-Aminoisobutanoate + 2-Oxoglutarate <=> (S)-Methylmalonate semialdehyde + L-Glutamate
   enzyme: (S)-3-amino-2-methylpropionate transaminase (EC 2.6.1.22) [Homo sapiens ABAT; Mus musculus Abat; Bacillus subtilis subsp. subtilis str. 168 gabT]
   note: natural substrates
   ids: KEGG R04188; MetaCyc 2.6.1.22-RXN; SABIO-RK 3906
9. 3-methyl-2-oxobutanoate + CoA + 2 oxidized ferredoxin = S-(2-methylpropanoyl)-CoA + CO2 + 2 reduced ferredoxin + 2 H+
   enzyme: 3-methyl-2-oxobutanoate dehydrogenase (ferredoxin) (EC 1.2.7.7)
   note: natural substrates, generic, protein
   ids: KEGG R07160; MetaCyc 1.2.7.7-RXN; BRENDA BR48034
10. 2-ketoisocaproate + CoA + oxidized ferredoxin = S-(3-methylbutanoyl)-CoA + CO2 + reduced ferredoxin
   enzyme: 3-methyl-2-oxobutanoate dehydrogenase (ferredoxin) (EC 1.2.7.7); indolepyruvate ferredoxin oxidoreductase (EC 1.2.7.8)
   note: natural substrates, generic, protein
   ids: KEGG R08566; MetaCyc RXN-19534; BRENDA BS359415
11. (S)-3-Methyl-2-oxopentanoic acid + CoA + 2 Oxidized ferredoxin <=> (S)-2-Methylbutanoyl-CoA + CO2 + 2 Reduced ferredoxin + H+
   enzyme: 3-methyl-2-oxobutanoate dehydrogenase (ferredoxin) (EC 1.2.7.7)
   note: natural substrates, generic, protein
   ids: KEGG R08567; MetaCyc RXN-19503
12. L-valine + H2O + NAD+ = 3-methyl-2-oxobutanoate + NH3 + NADH + H+
   enzyme: alanine dehydrogenase (EC 1.4.1.1) [Bacillus subtilis subsp. subtilis str. 168 ald]; glutamate dehydrogenase (EC 1.4.1.2) [Saccharomyces cerevisiae S288C GDH2; Bacillus subtilis subsp. subtilis str. 168 rocG, gudB]; phenylalanine dehydrogenase (EC 1.4.1.20); valine dehydrogenase (NAD+) (EC 1.4.1.23); L-amino-acid dehydrogenase (EC 1.4.1.5); valine dehydrogenase (NADP+) (EC 1.4.1.8); leucine dehydrogenase (EC 1.4.1.9) [Bacillus subtilis subsp. subtilis str. 168 yqiT]
   note: natural substrates
   ids: KEGG R01434; MetaCyc RXN-13184; SABIO-RK 1619; BRENDA BR50099,BS408366
13. L-3-hydroxyisobutyrate + NAD+ = L-2-methyl-3-oxopropionate + NADH
   enzyme: 2-hydroxymethylglutarate dehydrogenase (EC 1.1.1.291); 3-hydroxyisobutyrate dehydrogenase (EC 1.1.1.31) [Homo sapiens HIBADH; Mus musculus Hibadh; Arabidopsis thaliana At4g29120, At1g71170, At1g71180, At4g20930]; 3-hydroxyacyl-CoA dehydrogenase (EC 1.1.1.35) [Homo sapiens EHHADH, HSD17B10, HADH; Mus musculus Ehhadh, Hsd17b10, Hadh; Escherichia coli K-12 fadB, fadJ; Arabidopsis thaliana AIM1, MFP2; Bacillus subtilis subsp. subtilis str. 168 fadN]
   note: natural substrates
   ids: KEGG R05066; MetaCyc 3-HYDROXYISOBUTYRATE-DEHYDROGENASE-RXN; SABIO-RK 4693; BRENDA BS188039
14. L-Isoleucine + H2O + Oxygen <=> (S)-3-Methyl-2-oxopentanoic acid + Ammonia + Hydrogen peroxide
   enzyme: L-amino-acid oxidase (EC 1.4.3.2) [Homo sapiens IL4I1; Mus musculus Il4i1; Bacillus subtilis subsp. subtilis str. 168 yobN]
   note: natural substrates
   ids: KEGG R02197
15. (S)-3-hydroxy-2-methylpropanoyl-CoA + H2O = CoA + (S)-3-hydroxy-2-methylpropanoate
   enzyme: 3-hydroxyisobutyryl-CoA hydrolase (EC 3.1.2.4) [Homo sapiens HIBCH; Mus musculus Hibch; Saccharomyces cerevisiae S288C EHD3; Arabidopsis thaliana CHY1, At2g30650, At2g30660]
   note: natural substrates
   ids: KEGG R05064; MetaCyc 3-HYDROXYISOBUTYRYL-COA-HYDROLASE-RXN; SABIO-RK 4692; BRENDA BS364470,BS446008
16. tiglyl-CoA + H2O = 3-hydroxy-2-methylbutanoyl-CoA
   enzyme: short-chain-enoyl-CoA hydratase (EC 4.2.1.150); enoyl-CoA hydratase (EC 4.2.1.17) [Homo sapiens HADHA, ECHS1, EHHADH; Mus musculus Hadha, Echs1, Ehhadh; Escherichia coli K-12 fadB, fadJ, paaF; Arabidopsis thaliana AIM1, ECHIA, At4g16800, MFP2; Bacillus subtilis subsp. subtilis str. 168 fadB]
   note: natural substrates
   ids: KEGG R04204; MetaCyc TIGLYLCOA-HYDROXY-RXN; SABIO-RK 3920; BRENDA BS444413
17. protein N6-(dihydrolipoyl)lysine + NAD+ = protein N6-(lipoyl)lysine + NADH + H+
   enzyme: dihydrolipoyl dehydrogenase (EC 1.8.1.4) [Homo sapiens DLD; Mus musculus Dld; Saccharomyces cerevisiae S288C LPD1; Escherichia coli K-12 lpdA; Arabidopsis thaliana LPD1, LPD2; Bacillus subtilis subsp. subtilis str. 168 pdhD, bfmBC, acoL]
   note: a part step of glycine cleavage system (see R01221, R03425+R04125+R03815); Oxo-acid dehydrogenase complexes, dihydrolipoyl dehydrogenase; general reaction (see R03815 and R07618); natural substrates, multi-step reaction
   ids: KEGG R03815,R07618,R08550; MetaCyc 1.8.1.4-RXN; SABIO-RK 9140; BRENDA BR36970
18. (R)-3-amino-2-methylpropanoate + pyruvate = 2-methyl-3-oxopropanoate + L-alanine
   enzyme: (R)-3-amino-2-methylpropionate-pyruvate transaminase (EC 2.6.1.40) [Homo sapiens AGXT2; Mus musculus Agxt2]
   note: natural substrates
   ids: KEGG R02050; BRENDA BR47992
19. 2-methylpropanoyl-CoA + enzyme N6-(dihydrolipoyl)lysine = CoA + enzyme N6-(S-[2-methylpropanoyl]dihydrolipoyl)lysine
   enzyme: dihydrolipoyllysine-residue (2-methylpropanoyl)transferase (EC 2.3.1.168) [Homo sapiens DBT; Mus musculus Dbt; Arabidopsis thaliana BCE2; Bacillus subtilis subsp. subtilis str. 168 bfmBB]
   note: 3-methyl-2-oxobutanoate dehydrogenase complexes:dihydrolipoyllysine-residue (2-methylpropanoyl)transferase   a part of multi-step reaction (see R01701+R02662+R07618, possibly identical to R01210)   following after R01701; natural substrates, protein
   ids: KEGG R02662; BRENDA BR48046
20. 2-Methylpropanoyl-CoA <=> Branched chain fatty acid
   enzyme: no enzyme assigned
   note: several step elongation (see map00061, alternating acetyl-CoA primer); natural substrates
   ids: KEGG R02663
21. (S)-2-Methylbutanoyl-CoA + Enzyme N6-(dihydrolipoyl)lysine <=> CoA + [Dihydrolipoyllysine-residue (2-methylpropanoyl)transferase] S-(2-methylbutanoyl)dihydrolipoyllysine
   enzyme: dihydrolipoyllysine-residue (2-methylpropanoyl)transferase (EC 2.3.1.168) [Homo sapiens DBT; Mus musculus Dbt; Arabidopsis thaliana BCE2; Bacillus subtilis subsp. subtilis str. 168 bfmBB]
   note: 3-methyl-2-oxobutanoate dehydrogenase complexes:3-methyl-2-oxobutanoate dehydrogenase   a part of multi-step reaction (see R04225+R03174+R07618, possibly identical to R03171)   following after R04225; natural substrates, protein
   ids: KEGG R03174
22. 3-Methylbutanoyl-CoA + Enzyme N6-(dihydrolipoyl)lysine <=> CoA + [Dihydrolipoyllysine-residue (2-methylpropanoyl)transferase] S-(3-methylbutanoyl)dihydrolipoyllysine
   enzyme: dihydrolipoyllysine-residue (2-methylpropanoyl)transferase (EC 2.3.1.168) [Homo sapiens DBT; Mus musculus Dbt; Arabidopsis thaliana BCE2; Bacillus subtilis subsp. subtilis str. 168 bfmBB]
   note: 3-methyl-2-oxobutanoate dehydrogenase complexes:3-methyl-2-oxobutanoate dehydrogenase   a part of multi-step reaction (see R01702+R04097+R07618, possibly identical to R01651)   following after R01702; natural substrates, protein
   ids: KEGG R04097
23. (S)-2-methylbutanoyl-CoA + acceptor = 2-methylbut-2-enoyl-CoA + reduced acceptor
   enzyme: short-chain acyl-CoA dehydrogenase (EC 1.3.8.1) [Homo sapiens ACADS, ACADSB, IVD; Mus musculus Acads, Acadsb, Ivd]; short-chain 2-methylacyl-CoA dehydrogenase (EC 1.3.8.5) [Homo sapiens ACAD8, ACADSB; Mus musculus Acad8, Acadsb]; medium-chain acyl-CoA dehydrogenase (EC 1.3.8.7) [Homo sapiens ACAD9, ACADL, ACADM; Mus musculus Acad9, Acadl, Acadm; Escherichia coli K-12 fadE]
   note: natural substrates, generic
   ids: KEGG R03172; BRENDA BS258775
24. isobutyryl-CoA + acceptor = methacrylyl-CoA + reduced acceptor
   enzyme: short-chain acyl-CoA dehydrogenase (EC 1.3.8.1) [Homo sapiens ACADS, ACADSB, IVD; Mus musculus Acads, Acadsb, Ivd]; short-chain 2-methylacyl-CoA dehydrogenase (EC 1.3.8.5) [Homo sapiens ACAD8, ACADSB; Mus musculus Acad8, Acadsb]; medium-chain acyl-CoA dehydrogenase (EC 1.3.8.7) [Homo sapiens ACAD9, ACADL, ACADM; Mus musculus Acad9, Acadl, Acadm; Escherichia coli K-12 fadE];  (EC 1.3.99)
   note: natural substrates, generic
   ids: KEGG R02661; BRENDA BS258777
25. isovaleryl-CoA + FAD = 3-methylcrotonyl-CoA + FADH2
   enzyme: isovaleryl-CoA dehydrogenase (EC 1.3.8.4) [Homo sapiens IVD; Mus musculus Ivd; Arabidopsis thaliana IVD]; medium-chain acyl-CoA dehydrogenase (EC 1.3.8.7) [Homo sapiens ACAD9, ACADL, ACADM; Mus musculus Acad9, Acadl, Acadm; Escherichia coli K-12 fadE]
   note: natural substrates
   ids: KEGG R04095; SABIO-RK 3822; BRENDA BS424839
26. 2-Methylprop-2-enoyl-CoA + H2O <=> (S)-3-Hydroxyisobutyryl-CoA
   enzyme: short-chain-enoyl-CoA hydratase (EC 4.2.1.150); enoyl-CoA hydratase (EC 4.2.1.17) [Homo sapiens HADHA, ECHS1, EHHADH; Mus musculus Hadha, Echs1, Ehhadh; Escherichia coli K-12 fadB, fadJ, paaF; Arabidopsis thaliana AIM1, ECHIA, At4g16800, MFP2; Bacillus subtilis subsp. subtilis str. 168 fadB]
   note: natural substrates
   ids: KEGG R04224; MetaCyc METHYLACYLYLCOA-HYDROXY-RXN; SABIO-RK 3935
27. 3-Hydroxyisovaleryl-CoA <=> 3-Methylcrotonyl-CoA + H2O
   enzyme: enoyl-CoA hydratase (EC 4.2.1.17) [Homo sapiens HADHA, ECHS1, EHHADH; Mus musculus Hadha, Echs1, Ehhadh; Escherichia coli K-12 fadB, fadJ, paaF; Arabidopsis thaliana AIM1, ECHIA, At4g16800, MFP2; Bacillus subtilis subsp. subtilis str. 168 fadB]
   note: natural substrates
   ids: KEGG R04137; SABIO-RK 3858
28. 3-Methylbutanoyl-CoA <=> Branched chain fatty acid
   enzyme: no enzyme assigned
   note: several step elongation (see map00061, alternating acetyl-CoA primer); natural substrates
   ids: KEGG R04098
29. 3-Methyl-2-oxobutanoic acid + Thiamin diphosphate <=> 2-Methyl-1-hydroxypropyl-ThPP + CO2
   enzyme: 3-methyl-2-oxobutanoate dehydrogenase (2-methylpropanoyl-transferring) (EC 1.2.4.4) [Homo sapiens BCKDHA, BCKDHB; Mus musculus Bckdha, Bckdhb; Arabidopsis thaliana At1g21400, At5g09300, BCDH BETA1, DIN4; Bacillus subtilis subsp. subtilis str. 168 bfmBAA, bfmBAB]
   note: Oxo-acid dehydrogenase complexes (see R01701), subsequently R07600; natural substrates, multi-step reaction
   ids: KEGG R07599
30. 2-Methyl-1-hydroxypropyl-ThPP + Enzyme N6-(lipoyl)lysine <=> [Dihydrolipoyllysine-residue (2-methylpropanoyl)transferase] S-(2-methylpropanoyl)dihydrolipoyllysine + Thiamin diphosphate
   enzyme: 3-methyl-2-oxobutanoate dehydrogenase (2-methylpropanoyl-transferring) (EC 1.2.4.4) [Homo sapiens BCKDHA, BCKDHB; Mus musculus Bckdha, Bckdhb; Arabidopsis thaliana At1g21400, At5g09300, BCDH BETA1, DIN4; Bacillus subtilis subsp. subtilis str. 168 bfmBAA, bfmBAB]
   note: Oxo-acid dehydrogenase complexes (see R01701), following after R07599; natural substrates, multi-step reaction, protein
   ids: KEGG R07600
31. 3-Methyl-1-hydroxybutyl-ThPP + Enzyme N6-(lipoyl)lysine <=> [Dihydrolipoyllysine-residue (2-methylpropanoyl)transferase] S-(3-methylbutanoyl)dihydrolipoyllysine + Thiamin diphosphate
   enzyme: 3-methyl-2-oxobutanoate dehydrogenase (2-methylpropanoyl-transferring) (EC 1.2.4.4) [Homo sapiens BCKDHA, BCKDHB; Mus musculus Bckdha, Bckdhb; Arabidopsis thaliana At1g21400, At5g09300, BCDH BETA1, DIN4; Bacillus subtilis subsp. subtilis str. 168 bfmBAA, bfmBAB]
   note: Oxo-acid dehydrogenase complexes (see R01702), following after R07601; natural substrates, multi-step reaction, protein
   ids: KEGG R07602
32. 2-Methyl-1-hydroxybutyl-ThPP + Enzyme N6-(lipoyl)lysine <=> [Dihydrolipoyllysine-residue (2-methylpropanoyl)transferase] S-(2-methylbutanoyl)dihydrolipoyllysine + Thiamin diphosphate
   enzyme: 3-methyl-2-oxobutanoate dehydrogenase (2-methylpropanoyl-transferring) (EC 1.2.4.4) [Homo sapiens BCKDHA, BCKDHB; Mus musculus Bckdha, Bckdhb; Arabidopsis thaliana At1g21400, At5g09300, BCDH BETA1, DIN4; Bacillus subtilis subsp. subtilis str. 168 bfmBAA, bfmBAB]
   note: Oxo-acid dehydrogenase complexes (see R04225), following after R07603; natural substrates, multi-step reaction, protein
   ids: KEGG R07604
33. (S)-methylmalonyl-CoA + H2O = methylmalonate + CoA
   enzyme: (S)-methylmalonyl-CoA hydrolase (EC 3.1.2.17); acyl-CoA hydrolase (EC 3.1.2.20) [Saccharomyces cerevisiae S288C ATF1; Escherichia coli K-12 tesB, yigI; Arabidopsis thaliana CNTE1, ACH2]; 3-hydroxyisobutyryl-CoA hydrolase (EC 3.1.2.4) [Homo sapiens HIBCH; Mus musculus Hibch; Saccharomyces cerevisiae S288C EHD3; Arabidopsis thaliana CHY1, At2g30650, At2g30660]
   note: natural substrates
   ids: KEGG R02764; MetaCyc S-METHYLMALONYL-COA-HYDROLASE-RXN; SABIO-RK 11293,2641; BRENDA BR47932,BS401387
34. 2-methylacetoacetyl-CoA + CoA = acetyl-CoA + propionyl-CoA
   enzyme: acetyl-CoA C-acyltransferase (EC 2.3.1.16) [Homo sapiens HADHB, SCP2, ACAA1, ACAA2; Mus musculus Hadhb, Scp2, Acaa1a, Acaa1b, Acaa2; Saccharomyces cerevisiae S288C POT1; Escherichia coli K-12 fadA, fadI; Arabidopsis thaliana KAT1, PED1, KAT5; Bacillus subtilis subsp. subtilis str. 168 fadA]; acetyl-CoA C-acetyltransferase (EC 2.3.1.9) [Homo sapiens ACAT2, ACAA1, ACAT1, ACAA2; Mus musculus Acat2, Acaa1a, Acaa1b, Acat1, Acaa2; Saccharomyces cerevisiae S288C ERG10; Escherichia coli K-12 atoB, yqeF; Arabidopsis thaliana ACCT1, ACCT2; Bacillus subtilis subsp. subtilis str. 168 mmgA]
   note: natural substrates
   ids: KEGG R00927; MetaCyc METHYLACETOACETYLCOATHIOL-RXN; SABIO-RK 1247; BRENDA BS407013
35. 4-Methyl-2-oxopentanoate + Thiamin diphosphate <=> 3-Methyl-1-hydroxybutyl-ThPP + CO2
   enzyme: 3-methyl-2-oxobutanoate dehydrogenase (2-methylpropanoyl-transferring) (EC 1.2.4.4) [Homo sapiens BCKDHA, BCKDHB; Mus musculus Bckdha, Bckdhb; Arabidopsis thaliana At1g21400, At5g09300, BCDH BETA1, DIN4; Bacillus subtilis subsp. subtilis str. 168 bfmBAA, bfmBAB]
   note: Oxo-acid dehydrogenase complexes (see R01702), subsequently R07602; natural substrates, multi-step reaction
   ids: KEGG R07601
36. L-Alanine + (S)-Methylmalonate semialdehyde <=> Pyruvate + L-3-Aminoisobutanoate
   enzyme:  (EC 2.6.1); beta-alanine-pyruvate transaminase (EC 2.6.1.18) [Homo sapiens AGXT2; Mus musculus Agxt2]
   note: natural substrates
   ids: KEGG R04187; MetaCyc RXN-14265
37. (S)-Methylmalonate semialdehyde + NAD+ + H2O <=> Methylmalonate + NADH + H+
   enzyme: aldehyde dehydrogenase (NAD+) (EC 1.2.1.3) [Homo sapiens ALDH1A1, ALDH1B1, ALDH3A2, ALDH3B2, ALDH7A1, ALDH9A1, ALDH2; Mus musculus Aldh1a1, Aldh1a7, Aldh1b1, Aldh3a2, Aldh3b2, Aldh3b3, Aldh7a1, Aldh9a1, Aldh2; Saccharomyces cerevisiae S288C ALD2, ALD3, HFD1; Arabidopsis thaliana ALDH22A1, ALDH2B4, ALDH2B7, ALDH2C4, ALDH3F1, ALDH3H1, ALDH3I1, ALDH7B4; Bacillus subtilis subsp. subtilis str. 168 ywdH, aldX, dhaS, aldY]
   note: natural substrates
   ids: KEGG R03869
38. (S)-2-Methylbutanoyl-CoA <=> Branched chain fatty acid
   enzyme: no enzyme assigned
   note: several step elongation (see map00061, alternating acetyl-CoA primer); natural substrates
   ids: KEGG R03175
39. (S)-3-Methyl-2-oxopentanoic acid + Thiamin diphosphate <=> 2-Methyl-1-hydroxybutyl-ThPP + CO2
   enzyme: 3-methyl-2-oxobutanoate dehydrogenase (2-methylpropanoyl-transferring) (EC 1.2.4.4) [Homo sapiens BCKDHA, BCKDHB; Mus musculus Bckdha, Bckdhb; Arabidopsis thaliana At1g21400, At5g09300, BCDH BETA1, DIN4; Bacillus subtilis subsp. subtilis str. 168 bfmBAA, bfmBAB]
   note: Oxo-acid dehydrogenase complexes (see R04225), subsequently R07604; natural substrates, multi-step reaction
   ids: KEGG R07603
40. Methylmalonate + Hydrogen peroxide <=> (S)-Methylmalonate semialdehyde + Oxygen + H2O
   enzyme: aldehyde oxidase (EC 1.2.3.1) [Homo sapiens AOX1; Mus musculus Aox1, Aox2, Aox3, Aox4; Arabidopsis thaliana AAO4, GLOX1]
   note: natural substrates
   ids: KEGG R03871
41. 2-methyl-3-oxopropanoate + CoA + NAD+ = propanoyl-CoA + CO2 + NADH
   enzyme: malonate-semialdehyde dehydrogenase (acetylating) (EC 1.2.1.18); methylmalonate-semialdehyde dehydrogenase (CoA-acylating) (EC 1.2.1.27) [Homo sapiens ALDH6A1; Mus musculus Aldh6a1; Arabidopsis thaliana ALDH6B2; Bacillus subtilis subsp. subtilis str. 168 iolA]
   note: natural substrates
   ids: KEGG R00922; SABIO-RK 1242; BRENDA BS189112
42. Methylmalonate + CoA + ATP <=> (R)-Methylmalonyl-CoA + AMP + Diphosphate
   enzyme:  (EC 6.2.1)
   note: natural substrates
   ids: KEGG R03383
43. 2 acetyl-CoA = CoA + acetoacetyl-CoA
   enzyme: acetyl-CoA C-myristoyltransferase (EC 2.3.1.155) [Homo sapiens SCP2, ACAA1; Mus musculus Scp2, Acaa1a, Acaa1b]; acetyl-CoA C-acyltransferase (EC 2.3.1.16) [Homo sapiens HADHB, SCP2, ACAA1, ACAA2; Mus musculus Hadhb, Scp2, Acaa1a, Acaa1b, Acaa2; Saccharomyces cerevisiae S288C POT1; Escherichia coli K-12 fadA, fadI; Arabidopsis thaliana KAT1, PED1, KAT5; Bacillus subtilis subsp. subtilis str. 168 fadA]; [acyl-carrier-protein] S-acetyltransferase (EC 2.3.1.38) [Homo sapiens FASN; Mus musculus Fasn; Saccharomyces cerevisiae S288C FAS1]; acetyl-CoA C-acetyltransferase (EC 2.3.1.9) [Homo sapiens ACAT2, ACAA1, ACAT1, ACAA2; Mus musculus Acat2, Acaa1a, Acaa1b, Acat1, Acaa2; Saccharomyces cerevisiae S288C ERG10; Escherichia coli K-12 atoB, yqeF; Arabidopsis thaliana ACCT1, ACCT2; Bacillus subtilis subsp. subtilis str. 168 mmgA]; hydroxymethylglutaryl-CoA reductase (NADPH) (EC 1.1.1.34) [Homo sapiens HMGCR; Mus musculus Hmgcr; Saccharomyces cerevisiae S288C HMG1, HMG2; Arabidopsis thaliana HMG1, HMG2]
   note: natural substrates
   ids: KEGG R00238; MetaCyc ACETYL-COA-ACETYLTRANSFER-RXN; SABIO-RK 531; BRENDA BR44092
44. acetyl-CoA + H2O + acetoacetyl-CoA = (S)-3-hydroxy-3-methylglutaryl-CoA + CoA
   enzyme: hydroxymethylglutaryl-CoA synthase (EC 2.3.3.10) [Homo sapiens HMGCS1, HMGCS2; Mus musculus Hmgcs1, Hmgcs2; Saccharomyces cerevisiae S288C ERG13; Arabidopsis thaliana HMGS]
   note: possibly two-step reaction (acetoacetyl-CoA-lyase, thioester-hydrolysing); natural substrates
   ids: KEGG R01978; MetaCyc HYDROXYMETHYLGLUTARYL-COA-SYNTHASE-RXN; SABIO-RK 2021; BRENDA BR44119
45. (R)-methylmalonyl-CoA = (S)-methylmalonyl-CoA
   enzyme: methylmalonyl-CoA epimerase (EC 5.1.99.1) [Homo sapiens MCEE; Mus musculus Mcee]
   note: natural substrates
   ids: KEGG R02765; MetaCyc METHYLMALONYL-COA-EPIM-RXN; SABIO-RK 2642; BRENDA BR204,BS970
46. (R)-methylmalonyl-CoA = succinyl-CoA
   enzyme: methylmalonyl-CoA mutase (EC 5.4.99.2) [Homo sapiens MMUT; Mus musculus Mmut; Escherichia coli K-12 scpA]; ethylmalonyl-CoA mutase (EC 5.4.99.63); 2-hydroxyisobutanoyl-CoA mutase (EC 5.4.99.64)
   note: natural substrates
   ids: KEGG R00833; MetaCyc METHYLMALONYL-COA-MUT-RXN; SABIO-RK 10453,1174; BRENDA BR249,BS380077,BS390473
47. (S)-3-hydroxy-3-methylglutaryl-CoA = trans-3-methylglutaconyl-CoA + H2O
   enzyme: methylglutaconyl-CoA hydratase (EC 4.2.1.18) [Homo sapiens AUH; Mus musculus Auh]
   note: natural substrates
   ids: KEGG R02085; MetaCyc METHYLGLUTACONYL-COA-HYDRATASE-RXN; SABIO-RK 2095; BRENDA BR3388
48. (S)-3-Hydroxy-3-methylglutaryl-CoA = acetyl-CoA + acetoacetate
   enzyme: hydroxymethylglutaryl-CoA lyase (EC 4.1.3.4) [Homo sapiens HMGCLL1, HMGCL; Mus musculus Hmgcll1, Hmgcl; Arabidopsis thaliana HMGCL; Bacillus subtilis subsp. subtilis str. 168 yngG]
   note: natural substrates
   ids: KEGG R01360; MetaCyc HYDROXYMETHYLGLUTARYL-COA-LYASE-RXN; SABIO-RK 1564; BRENDA BR395,BS416230
49. succinyl-CoA + acetoacetate = succinate + acetoacetyl-CoA
   enzyme: succinyl-CoA:acetate CoA-transferase (EC 2.8.3.18); 3-oxoacid CoA-transferase (EC 2.8.3.5) [Homo sapiens OXCT1, OXCT2; Mus musculus Oxct2a, Oxct2b, Oxct1; Bacillus subtilis subsp. subtilis str. 168 scoA, scoB]
   note: natural substrates
   ids: KEGG R00410; MetaCyc RXNI-2; SABIO-RK 867; BRENDA BS360598
50. ATP + acetoacetate + CoA = AMP + diphosphate + acetoacetyl-CoA
   enzyme: acetoacetate-CoA ligase (EC 6.2.1.16) [Homo sapiens AACS; Mus musculus Aacs]
   note: natural substrates
   ids: KEGG R01357; MetaCyc ACETOACETATE--COA-LIGASE-RXN; SABIO-RK 1561; BRENDA BR67
Gene names in square brackets are Swiss-Prot proteins with that EC number.